MNXR194558: reaction in the MetaNetX namespace

Reaction: 2-oxo-3-sulfanylpropanoate (MNXM1214) + (2S)-2-aminobutanoate (MNXM17054) = 2-oxobutanoate (MNXM159) + L-cysteine (MNXM738068)
Mass and charge balanced.
Compounds:
- 2-oxo-3-sulfanylpropanoate (MNXM1214; chebi:57678), C3H3O3S, charge -1, SMILES O=C([O-])C(=O)CS
- (2S)-2-aminobutanoate (MNXM17054; chebi:74359), C4H9NO2, charge 0, SMILES CC[C@H]([NH3+])C(=O)[O-]
- 2-oxobutanoate (MNXM159; chebi:16763), C4H5O3, charge -1, SMILES CCC(=O)C(=O)[O-]
- L-cysteine (MNXM738068; chebi:35235), C3H7NO2S, charge 0, SMILES [NH3+][C@@H](CS)C(=O)[O-]

The same reaction in each source database:
- Rhea 66108: 2-oxobutanoate + L-cysteine = 2-oxo-3-sulfanylpropanoate + (2S)-2-aminobutanoate
